# dCTP deaminase
EC 3.5.4.13
Class: Hydrolases > Acting on carbon-nitrogen bonds, other than peptide bonds > In cyclic amidines
Systematic name: dCTP aminohydrolase
Also called: deoxycytidine triphosphate deaminase; 5-methyl-dCTP deaminase

[Reaction]
* dCTP + H2O = dUTP + NH3

[Reactions in KEGG]
* dCTP + H2O <=> dUTP + Ammonia (R02325)

[Substrates]
* dCTP; H2O

[Products]
* dUTP; NH3

[Pathways]
* Pyrimidine metabolism (map00240)
* Metabolic pathways (map01100)

[Orthologs]
* dCTP deaminase (dcd, K01494): E. coli dcd

[History]
* EC 3.5.4.13 created 1972

[References]
* Tomita F and Takahashi I. A novel enzyme, dCTP deaminase, found in Bacillus subtilis infected with phage PBS I. Biochim Biophys Acta 179:18-27 (1969) PMID:4976547
